ochratoxin A
Mus musculus, Comparative Toxicogenomics Database, MeSH C025589

Ochratoxin A results in increased expression of mRNA:
- Bbc3, Fn1, Il1b, Il6, Mir21a, Mir34a, Mir382, Mmp9, Myc, Tgfb2 (PMID 28710020)
- Acta2, Ctnnb1, Mmp2, Smad2, Smad3, Tgfb1, Wnt1 (PMID 32617660)
- Aurka, Ccne1, Cdk1, Cdkn1a, Pkmyt1, Plk1 (PMID 25636497)
- Apaf1, Bax, Casp3, Casp9, Cycs (PMID 36397609)
- Casp1, Gsdmd, Il18, Nlrp3, Pycard (PMID 33543323)
- Acsl4, Havcr1, Ntn1, Tnf (PMID 39053875)
- Cyp1a1, Cyp1a2, Gclc, Hmox1 (PMID 30291945)
- Ccnd1, Ptgs2 (PMID 23172667)
- Tgfbr1 (PMID 35543154)

Ochratoxin A results in increased expression of protein:
- Atp5f1b, Eef1d, Npm1, Oat, Pdhb, Phb1, Prdx6, Ranbp1, Vcp (PMID 19445961)
- Gsdmd, Il1b, Nlrp3, Pycard, Tgfb1, Vim (PMID 33543323)
- Acta2, Fn1, Mmp2, Tgfbr1 (PMID 32617660)
- Bax, Dnm1l, Mff, Tfrc (PMID 38546835)
- Ccnd1, Fos, Jun (PMID 23172667)
- Cyp1a1, Cyp1a2, Hmox1 (PMID 30291945)
- Nos2, Ptgs2, Rela (PMID 18647641)
- Acsl4, Tnf (PMID 39053875)
- Alpl, Gpt (PMID 35543154)
- Mmp9, Sele (PMID 28710020)
- Cdkn1a (PMID 25636497)
- Trp53 (PMID 23261758)

Ochratoxin A results in decreased expression of protein:
- Cmpk1, Cnn3, Eif3a, Hnrnpf, Hnrnpk, Hspa5, Plin3, Srsf1, Vim (PMID 19445961)
- Gpx4, Opa1 (PMID 38546835)
- Bcl2 (PMID 36397609)
- Cdh1 (PMID 32617660)

Ochratoxin A results in decreased expression of mRNA:
- Cat, Cldn2, Sod1, Tgfb2, Vegfa (PMID 28710020)
- Bcl2 (PMID 36397609)
- Cdh1 (PMID 32617660)
- Dlx5 (PMID 20036863)
- Emx2 (PMID 17688467)
- Gpx4 (PMID 39053875)

Ochratoxin A results in increased phosphorylation of protein:
- Akt1, Egfr, Mapk1, Mapk3, Nfkbia (PMID 23172667)
- Mlkl, Ripk3 (PMID 38546835)
- Trp53 (PMID 19445961)

Ochratoxin A results in increased cleavage of protein:
- Casp1 (PMID 33543323)
- Casp3 (PMID 38546835)

Ochratoxin A results in decreased expression of:
- Dmrt1 (PMID 22069556)

Ochratoxin A results in increased degradation of protein:
- Nfkbia (PMID 18647641)

Ochratoxin A results in increased activity of protein:
- Odc1 (PMID 23172667)

Interactions in context:
- ABCC2 protein affects the transport of ochratoxin A (PMID 28532671)
- ABCG2 protein results in decreased susceptibility to ochratoxin A (PMID 28532671)
- ABCG2 protein results in decreased transport of ochratoxin A (PMID 28532671)
- ABCG2 protein results in increased transport of ochratoxin A (PMID 32470353)
- [fumonisin B1 co-treated with ochratoxin A] results in increased expression of APAF1 protein (PMID 36397609)
- fumonisin B1 promotes the reaction [ochratoxin A results in increased expression of APAF1 mRNA] (PMID 36397609)
- TRP53 gene mutant form promotes the reaction [ochratoxin A results in increased expression of AURKA mRNA] (PMID 25636497)
- [fumonisin B1 co-treated with ochratoxin A] results in increased expression of BAX protein (PMID 36397609)
- fumonisin B1 promotes the reaction [ochratoxin A results in increased expression of BAX mRNA] (PMID 36397609)
- [NFE2L2 protein affects the susceptibility to ochratoxin A] which results in increased expression of BBC3 protein (PMID 28710020)
- ochratoxin A promotes the reaction [NFE2L2 protein affects the expression of BBC3 mRNA] (PMID 28710020)
- sulforaphane inhibits the reaction [ochratoxin A results in increased expression of BBC3 mRNA] (PMID 28710020)
- fumonisin B1 promotes the reaction [ochratoxin A results in decreased expression of BCL2 mRNA] (PMID 36397609)
- fumonisin B1 promotes the reaction [ochratoxin A results in decreased expression of BCL2 protein] (PMID 36397609)
- [fumonisin B1 co-treated with ochratoxin A] results in increased cleavage of CASP3 protein (PMID 36397609)
- fumonisin B1 promotes the reaction [ochratoxin A results in increased expression of CASP3 mRNA] (PMID 36397609)
- [fumonisin B1 co-treated with ochratoxin A] results in increased cleavage of CASP9 protein (PMID 36397609)
- fumonisin B1 promotes the reaction [ochratoxin A results in increased expression of CASP9 mRNA] (PMID 36397609)
- [NFE2L2 protein affects the susceptibility to ochratoxin A] which results in decreased expression of CAT mRNA (PMID 28710020)
- ochratoxin A promotes the reaction [FOS protein binds to CCND1 promoter] (PMID 23172667)
- ochratoxin A promotes the reaction [RELA protein binds to CCND1 promoter] (PMID 23172667)
- TRP53 gene mutant form promotes the reaction [ochratoxin A results in increased expression of CCNE1 mRNA] (PMID 25636497)
- TRP53 gene mutant form promotes the reaction [ochratoxin A results in increased expression of CDK1 mRNA] (PMID 25636497)
- TRP53 gene mutant form inhibits the reaction [ochratoxin A results in increased expression of CDKN1A mRNA] (PMID 25636497)
- [ochratoxin A results in increased susceptibility to Antigens] which results in decreased expression of CLDN3 mRNA (PMID 28935500)
- ochratoxin A results in increased expression of and affects the localization of CTNNB1 protein (PMID 32617660)
- fumonisin B1 promotes the reaction [ochratoxin A results in increased expression of CYCS mRNA] (PMID 36397609)
- Folic Acid inhibits the reaction [ochratoxin A results in decreased expression of EMX2 mRNA] (PMID 17688467)
- Folic Acid inhibits the reaction [[GLI3 gene mutant form co-treated with ochratoxin A] results in increased expression of FGF8 mRNA] (PMID 17688467)
- [GLI3 gene mutant form co-treated with ochratoxin A] results in increased expression of FGF8 mRNA (PMID 17688467)
- ochratoxin A promotes the reaction [GLI3 gene mutant form results in increased expression of FGF8 protein] (PMID 16922921)
- NFE2L2 protein affects the reaction [ochratoxin A results in increased expression of FN1 mRNA] (PMID 28710020)
- ochratoxin A promotes the reaction [FOS protein binds to PTGS2 promoter] (PMID 23172667)
- GLI3 gene affects the susceptibility to ochratoxin A (PMID 20201966)
- GLI3 gene mutant form results in increased susceptibility to ochratoxin A (PMID 16922921, 17688467)
- [1-aminobenzotriazole co-treated with ochratoxin A] results in increased activity of GPT protein (PMID 36227364)
- [NFE2L2 protein affects the susceptibility to ochratoxin A] which results in decreased expression of GSR mRNA (PMID 28710020)
- [1-aminobenzotriazole co-treated with ochratoxin A] results in increased expression of HAVCR1 protein (PMID 36227364)
- erastin inhibits the reaction [Quercetin inhibits the reaction [ochratoxin A results in increased expression of HAVCR1 mRNA]] (PMID 39053875)
- Quercetin inhibits the reaction [ochratoxin A results in increased expression of HAVCR1 mRNA] (PMID 39053875)
- ochratoxin A affects the reaction [NFE2L2 protein affects the expression of HMOX1 mRNA] (PMID 28710020)
- [NFE2L2 protein affects the susceptibility to ochratoxin A] which results in increased expression of ICAM1 protein (PMID 28710020)
- [ochratoxin A results in increased susceptibility to Antigens] which results in increased expression of IFNG protein (PMID 28935500)
- [Lipopolysaccharides co-treated with ochratoxin A] results in increased expression of IL12B protein (PMID 28935500)
- [ochratoxin A results in increased susceptibility to Antigens] which results in increased expression of IL17A protein (PMID 28935500)
- erastin inhibits the reaction [Quercetin inhibits the reaction [ochratoxin A results in increased expression of IL1B mRNA]] (PMID 39053875)
- [Lipopolysaccharides co-treated with ochratoxin A] results in increased expression of IL1B protein (PMID 28935500)
- NFE2L2 protein affects the reaction [ochratoxin A results in increased expression of IL1B mRNA] (PMID 28710020)
- [ochratoxin A results in increased susceptibility to Antigens] which results in increased expression of IL1B protein (PMID 28935500)
- Quercetin inhibits the reaction [ochratoxin A results in increased expression of IL1B mRNA] (PMID 39053875)
- sulforaphane inhibits the reaction [ochratoxin A results in increased expression of IL1B mRNA] (PMID 28710020)
- erastin inhibits the reaction [Quercetin inhibits the reaction [ochratoxin A results in increased expression of IL6 mRNA]] (PMID 39053875)
- [Lipopolysaccharides co-treated with ochratoxin A] results in increased expression of IL6 protein (PMID 28935500)
- [ochratoxin A results in increased susceptibility to Antigens] which results in increased expression of IL6 protein (PMID 28935500)
- Quercetin inhibits the reaction [ochratoxin A results in increased expression of IL6 mRNA] (PMID 39053875)
- sulforaphane inhibits the reaction [ochratoxin A results in increased expression of IL6 mRNA] (PMID 28710020)
- [1-aminobenzotriazole co-treated with ochratoxin A] results in increased expression of LCN2 protein (PMID 36227364)
- sulforaphane inhibits the reaction [ochratoxin A results in increased expression of MIR34A mRNA] (PMID 28710020)
- sulforaphane inhibits the reaction [ochratoxin A results in increased expression of MIR382 mRNA] (PMID 28710020)
- NFE2L2 protein affects the reaction [ochratoxin A results in increased expression of MMP9 protein] (PMID 28710020)
- sulforaphane inhibits the reaction [ochratoxin A results in increased expression of MYC mRNA] (PMID 28710020)
- NFE2L2 protein affects the reaction [ochratoxin A results in decreased expression of TGFB2 mRNA] (PMID 28710020)
- NFE2L2 protein affects the susceptibility to ochratoxin A (PMID 28710020)
- [NFE2L2 protein affects the susceptibility to ochratoxin A] which results in decreased expression of VEGFA mRNA (PMID 28710020)
- [NFE2L2 protein affects the susceptibility to ochratoxin A] which results in decreased expression of VEGFA protein (PMID 28710020)
- [NFE2L2 protein affects the susceptibility to ochratoxin A] which results in increased abundance of Creatinine (PMID 28710020)
- [NFE2L2 protein affects the susceptibility to ochratoxin A] which results in increased expression of TGFB1 protein (PMID 28710020)
- [NFE2L2 protein affects the susceptibility to ochratoxin A] which results in increased expression of TIMP2 mRNA (PMID 28710020)
- ochratoxin A inhibits the reaction [Lipopolysaccharides results in increased expression of NOS2 protein] (PMID 18647641)
- erastin inhibits the reaction [Quercetin inhibits the reaction [ochratoxin A results in increased expression of NTN1 mRNA]] (PMID 39053875)
- Quercetin inhibits the reaction [ochratoxin A results in increased expression of NTN1 mRNA] (PMID 39053875)
- TRP53 gene mutant form promotes the reaction [ochratoxin A results in increased expression of PKMYT1 mRNA] (PMID 25636497)
- TRP53 gene mutant form promotes the reaction [ochratoxin A results in increased expression of PLK1 mRNA] (PMID 25636497)
- ochratoxin A inhibits the reaction [Lipopolysaccharides results in increased expression of PTGS2 protein] (PMID 18647641)
- ochratoxin A promotes the reaction [RELA protein binds to PTGS2 promoter] (PMID 23172667)
- 2,4-Dichlorophenoxyacetic Acid inhibits the reaction [SLC22A19 protein results in increased uptake of ochratoxin A] (PMID 15068970)
- estrone sulfate inhibits the reaction [SLC22A19 protein results in increased uptake of ochratoxin A] (PMID 15068970)
- Probenecid inhibits the reaction [SLC22A19 protein results in increased uptake of ochratoxin A] (PMID 15068970)
- Salicylates inhibits the reaction [SLC22A19 protein results in increased uptake of ochratoxin A] (PMID 15068970)
- SLC22A19 protein results in increased uptake of ochratoxin A (PMID 15068970)
- ochratoxin A inhibits the reaction [SLC22A20 protein results in increased uptake of estrone sulfate] (PMID 16478971)
- SLC22A7 protein results in increased uptake of ochratoxin A (PMID 12065749)
- SLCO1A4 protein affects the transport of ochratoxin A (PMID 19833843)
- SLCO1B2 protein results in increased transport of ochratoxin A (PMID 32470353)
- ochratoxin A results in increased expression of and results in increased phosphorylation of SMAD2 protein (PMID 35543154)
- ochratoxin A results in increased expression of and results in increased phosphorylation of SMAD3 protein (PMID 35543154)
- ochratoxin A inhibits the reaction [Antigens results in increased expression of SOCS1 mRNA] (PMID 28935500)
- ochratoxin A inhibits the reaction [Antigens results in increased expression of SOCS2 mRNA] (PMID 28935500)
- [ochratoxin A results in increased susceptibility to Antigens] which results in increased expression of STAT1 mRNA (PMID 28935500)
- [ochratoxin A results in increased susceptibility to Antigens] which results in increased expression of STAT3 mRNA (PMID 28935500)
- [ochratoxin A results in increased susceptibility to Antigens] which results in increased expression of STAT4 mRNA (PMID 28935500)
- erastin inhibits the reaction [Quercetin inhibits the reaction [ochratoxin A results in increased expression of TNF mRNA]] (PMID 39053875)
- erastin inhibits the reaction [Quercetin inhibits the reaction [ochratoxin A results in increased expression of TNF protein]] (PMID 39053875)
- [Lipopolysaccharides co-treated with ochratoxin A] results in increased expression of TNF protein (PMID 28935500)
- [ochratoxin A results in increased susceptibility to Antigens] which results in increased expression of TNF protein (PMID 28935500)
- Quercetin inhibits the reaction [ochratoxin A results in increased expression of TNF mRNA] (PMID 39053875)
- Quercetin inhibits the reaction [ochratoxin A results in increased expression of TNF protein] (PMID 39053875)
- TRP53 gene mutant form results in increased susceptibility to ochratoxin A (PMID 25636497)
- TRP53 protein results in decreased susceptibility to ochratoxin A (PMID 23261758)

Effects on cell and tissue processes:
- ochratoxin A results in increased apoptotic process, in Liver (PMID 38546835)
- ochratoxin A results in increased apoptotic process, in Kidney (PMID 38546835)
- [NFE2L2 protein affects the susceptibility to ochratoxin A] which results in increased cell death, in Kidney Tubules, Proximal, Cells, Cultured (PMID 28710020)
- CCND1 mutant form inhibits the reaction [ochratoxin A results in increased cell population proliferation], in Keratinocytes, Cells, Cultured (PMID 23172667)
- FOS mutant form inhibits the reaction [ochratoxin A results in increased cell population proliferation], in Keratinocytes, Cells, Cultured (PMID 23172667)
- JUN mutant form inhibits the reaction [ochratoxin A results in increased cell population proliferation], in Keratinocytes, Cells, Cultured (PMID 23172667)
- ochratoxin A results in increased cell population proliferation, in Skin (PMID 23172667)
- ochratoxin A results in increased cell population proliferation, in Keratinocytes, Cells, Cultured (PMID 23172667)
- PTGS2 mutant form inhibits the reaction [ochratoxin A results in increased cell population proliferation], in Keratinocytes, Cells, Cultured (PMID 23172667)
- ochratoxin A results in decreased cellular metabolic process, in Macrophages, Cell Line, Tumor (PMID 31678613)
- erastin inhibits the reaction [Quercetin inhibits the reaction [[ochratoxin A affects creatinine metabolic process] which results in increased abundance of Creatinine]], in Serum (PMID 39053875)
- ochratoxin A affects creatinine metabolic process, in Serum (PMID 34126166, 38546835, 39053875)
- [ochratoxin A affects creatinine metabolic process] which results in increased abundance of Creatine, in Serum (PMID 34126166)
- [ochratoxin A affects creatinine metabolic process] which results in increased abundance of Creatinine, in Serum (PMID 38546835, 39053875)
- [ochratoxin A co-treated with Aflatoxin M1] affects creatinine metabolic process, in Serum (PMID 34126166)
- [[ochratoxin A co-treated with Aflatoxin M1] affects creatinine metabolic process] which results in increased abundance of Creatine, in Serum (PMID 34126166)
- Quercetin inhibits the reaction [[ochratoxin A affects creatinine metabolic process] which results in increased abundance of Creatinine], in Serum (PMID 39053875)
- ochratoxin A results in increased detection of oxidative stress, in Liver (PMID 38546835)
- ochratoxin A results in increased detection of oxidative stress, in Kidney (PMID 38546835)
- [ochratoxin A results in increased detection of oxidative stress] which results in decreased abundance of Glutathione, in Kidney (PMID 38546835)
- [ochratoxin A results in increased detection of oxidative stress] which results in increased abundance of 4-hydroxy-2-nonenal, in Kidney (PMID 38546835)
- [ochratoxin A results in increased detection of oxidative stress] which results in increased abundance of 4-hydroxy-2-nonenal, in Liver (PMID 38546835)
- [ochratoxin A results in increased detection of oxidative stress] which results in increased lipid oxidation, in Liver (PMID 38546835)
- [ochratoxin A results in increased detection of oxidative stress] which results in increased lipid oxidation, in Kidney (PMID 38546835)
- [[ochratoxin A results in increased detection of oxidative stress] which results in increased lipid oxidation] which results in increased abundance of 4-hydroxy-2-nonenal, in Kidney (PMID 38546835)
- [[ochratoxin A results in increased detection of oxidative stress] which results in increased lipid oxidation] which results in increased abundance of 4-hydroxy-2-nonenal, in Liver (PMID 38546835)
- ochratoxin A affects glutathione metabolic process, in Kidney (PMID 39053875)
- [ochratoxin A affects glutathione metabolic process] which results in decreased abundance of Glutathione, in Kidney (PMID 39053875)
- Quercetin inhibits the reaction [[ochratoxin A affects glutathione metabolic process] which results in decreased abundance of Glutathione], in Kidney (PMID 39053875)
- ochratoxin A results in increased inflammatory response, in Kidney Tubules (PMID 32617660)
- ochratoxin A results in increased inflammatory response, in Kidney (PMID 33543323)
- ochratoxin A affects iron ion homeostasis, in Kidney (PMID 39053875)
- [ochratoxin A affects iron ion homeostasis] which results in increased abundance of Iron, in Kidney (PMID 39053875)
- Quercetin inhibits the reaction [[ochratoxin A affects iron ion homeostasis] which results in increased abundance of Iron], in Kidney (PMID 39053875)
- [1-aminobenzotriazole co-treated with ochratoxin A] results in increased L-aspartate:2-oxoglutarate aminotransferase activity, in Serum (PMID 36227364)
- 1-aminobenzotriazole promotes the reaction [ochratoxin A results in increased leukocyte migration involved in immune response], in Liver (PMID 36227364)
- ochratoxin A results in increased leukocyte migration involved in immune response, in Liver (PMID 36227364)
- ochratoxin A results in increased lipid oxidation, in Kidney (PMID 39053875)
- [ochratoxin A results in increased lipid oxidation] which results in increased abundance of 4-hydroxy-2-nonenal, in Kidney (PMID 39053875)
- [ochratoxin A results in increased lipid oxidation] which results in increased abundance of Malondialdehyde, in Kidney (PMID 39053875)
- Quercetin inhibits the reaction [[ochratoxin A results in increased lipid oxidation] which results in increased abundance of 4-hydroxy-2-nonenal], in Kidney (PMID 39053875)
- Quercetin inhibits the reaction [[ochratoxin A results in increased lipid oxidation] which results in increased abundance of Malondialdehyde], in Kidney (PMID 39053875)
- [Aflatoxin M1 co-treated with ochratoxin A] affects metabolic process, in Kidney (PMID 34126166)
- [[Aflatoxin M1 co-treated with ochratoxin A] affects metabolic process] which results in increased abundance of Lysophosphatidylcholines, in Kidney (PMID 34126166)
- ochratoxin A affects metabolic process, in Kidney (PMID 34126166)
- [ochratoxin A affects metabolic process] which results in increased abundance of Lysophosphatidylcholines, in Kidney (PMID 34126166)
- ochratoxin A results in increased mitochondrial fission, in Kidney Tubules, Proximal, Epithelial Cells, Mitochondria (PMID 38546835)
- ochratoxin A results in decreased mitochondrion organization, in Liver, Mitochondria (PMID 38546835)
- ochratoxin A results in decreased mitochondrion organization, in Kidney Tubules, Proximal, Epithelial Cells, Mitochondria (PMID 38546835)
- ochratoxin A results in increased necroptotic process, in Liver (PMID 38546835)
- ochratoxin A results in increased necroptotic process, in Kidney (PMID 38546835)
- [1-aminobenzotriazole co-treated with ochratoxin A] results in increased necrotic cell death, in Liver (PMID 36227364)
- erastin inhibits the reaction [Quercetin inhibits the reaction [ochratoxin A results in increased necrotic cell death]], in Kidney Tubules, Proximal, Epithelial Cells (PMID 39053875)
- ochratoxin A results in increased necrotic cell death, in Kidney Tubules, Proximal, Epithelial Cells (PMID 39053875)
- Quercetin inhibits the reaction [ochratoxin A results in increased necrotic cell death], in Kidney Tubules, Proximal, Epithelial Cells (PMID 39053875)
- ochratoxin A metabolite results in increased positive regulation of cell death, in Hep G2 Cells (PMID 28951292)
- [Lipopolysaccharides co-treated with ochratoxin A] results in increased positive regulation of cytokine production, in RAW 264.7 Cells (PMID 28935500)
- [[Lipopolysaccharides co-treated with ochratoxin A] results in increased positive regulation of cytokine production] which results in increased expression of IFNG protein, in CD4-Positive T-Lymphocytes, Cells, Cultured (PMID 28935500)
- [[Lipopolysaccharides co-treated with ochratoxin A] results in increased positive regulation of cytokine production] which results in increased expression of IL17A protein, in CD4-Positive T-Lymphocytes, Cells, Cultured (PMID 28935500)
- [ochratoxin A results in increased susceptibility to Antigens] which results in increased positive regulation of immunoglobulin production, in Blood (PMID 28935500)
- ochratoxin A results in increased positive regulation of T-helper 1 cell differentiation, in Spleen, CD4-Positive T-Lymphocytes (PMID 28935500)
- ochratoxin A results in increased pyroptosis, in Kidney (PMID 33543323)
- fumonisin B1 promotes the reaction [ochratoxin A results in decreased superoxide dismutase activity], in Serum (PMID 36397609)
- ochratoxin A results in decreased superoxide dismutase activity, in Serum (PMID 36397609)
- erastin inhibits the reaction [Quercetin inhibits the reaction [[ochratoxin A affects urea metabolic process] which results in increased abundance of Urea]], in Serum (PMID 39053875)
- ochratoxin A affects urea metabolic process, in Serum (PMID 39053875)
- [ochratoxin A affects urea metabolic process] which results in increased abundance of Urea, in Serum (PMID 39053875)
- Quercetin inhibits the reaction [[ochratoxin A affects urea metabolic process] which results in increased abundance of Urea], in Serum (PMID 39053875)
